TREX1: innate immunity interactions
Curated in InnateDB. Organism: Homo sapiens.

- SET interacts with TREX1 (physical association). coimmunoprecipitation, lymphocyte, chronic myeloid leukemia cell, PMID 16818237